Organism: Homo sapiens
Source: PhosphoSitePlus kinase-substrate dataset
Notation: residue and position, then seven residues on each side, with modifiable residues in lower case

Substrates (51):
- AQP9 (aquaporin 9): S222 MNPARDLsPRLFTAL in MIP (in vivo); S11 EGAEKGKsFKQRLVL (in vivo and in vitro)
- RELA (RELA proto-oncogene, NF-kB subunit): S311 RtyEtFksIMkksPF (in vivo)
- NUMB (NUMB endocytic adaptor protein): S7 _MNKLRQsFRRKKDV (in vivo); S284 sPFKRQLsLRINELP in NumbF (in vivo); S265 EQLARQGsFRGFPAL in NumbF (in vivo)
- MARK3 (microtubule affinity regulating kinase 3): T564 RGTASRStFHGQPRE (in vivo and in vitro)
- STK11 (serine/threonine kinase 11): S399 DLSGEEAsRPAPQ__ (in vivo and in vitro); S428 SSkIRRLsACkQQ__ (in vivo and in vitro); S307 IRQIRQHsWFRkKHP in Pkinase (in vivo and in vitro)
- WWC1 (WW and C2 domain containing 1): S978 KRPSsVKsLRSERLI (in vitro); S975 VRMKRPSsVKsLRSE (in vitro)
- BLVRA (biliverdin reductase A): S230 LKRNRyLsFHFksGs in Biliv-reduc_cat (in vivo and in vitro); S149 GkDLLkGsLLFTAGP in Biliv-reduc_cat (in vivo and in vitro)
- IRS1 (insulin receptor substrate 1): S323 MVGGKPGsFRVRAss (in vivo and in vitro); S441 SPCDFRSsFRsVtPD (in vitro)
- NCF1 (neutrophil cytosolic factor 1): S320 QRsRKRLsQDAYRRN in NECFESHC (in vitro); S304 GAPPRRssIRNAHsI in NECFESHC (in vivo and in vitro); S315 AHsIHQRsRKRLsQD in NECFESHC (in vitro); S328 QDAYRRNsVRFLQQR in NECFESHC (in vitro)
- OCLN (occludin): T438 LYKRNFDtGLQEyKs in Occludin_ELL (in vivo and in vitro); T404 HyEtDyttGGEsCDE (in vivo and in vitro); T424 IREYPPItSDQQRQL in Occludin_ELL (in vivo and in vitro); T403 DHyEtDyttGGEsCD (in vivo and in vitro)
- NR1H4 (nuclear receptor subfamily 1 group H member 4): T442 GRLTELRtFNHHHAE in Hormone_recep (in vivo)
- CASP9 (caspase 9): S144 GDVGALEsLRGNADL (in vivo and in vitro)
- PAK5 (p21 (RAC1) activated kinase 5): S99 ISVTRSNsLRKESPP (in vitro)
- KLF10 (KLF transcription factor 10): S384 GkTYFKssHLkAHTR (in vitro); T445 FMRSDHLtkHARRHL in zf-C2H2 (in vitro)
- EPHA2 (EPH receptor A2): S892 ADFDPRVsIRLPsts (in vivo and in vitro)
- MAPT (microtubule associated protein tau): S352 DFKDrVQskIGsLDN in Tubulin-binding (in vitro); S324 kVTskCGsLGNIHHk in Tubulin-binding (in vitro); S293 NVQskCGsKDNIkHV in Tubulin-binding (in vitro); S258 PDLkNVKskIGstEN in Tubulin-binding (in vitro)
- PPP1R14A (protein phosphatase 1 regulatory inhibitor subunit 14A): T38 QkRHARVtVkYDRRE in PP1_inhibitor (in vitro)
- MARK2 (microtubule affinity regulating kinase 2): T596 rGVssRstFHAGQLR (in vivo and in vitro)
- ADD2 (adducin 2): S713 KKKFRtPsFLKKsKK (in vivo)
- MYH10 (myosin heavy chain 10): S1935 LRrGGPIsFsssrSG (in vivo); S1956 EGAsLELsDDDtEsK (in vivo); S1937 rGGPIsFsssrSGRR (in vivo and in vitro)
- STOML2 (stomatin like 2): S17 GALLLRGsLLASGRA (in vivo and in vitro)
- HMGB1 (high mobility group box 1): S39 PDAsVNFsEFskkCs in HMG_box_2 (in vivo); S53 sERWktMsAkEKGkF in HMG_box_2 (in vivo); S181 GVVkAEKsKKKKEEE (in vivo)
- BAX (BCL2 associated X, apoptosis regulator): S184 VAGVLTAsLtIWKKM in TM (in vivo and in vitro)
- SP1 (Sp1 transcription factor): T668 SYCGKRFtRsDELQR in zf-C2H2 (in vivo and in vitro); T681 QRHKRtHtGEkkFAC (in vivo and in vitro); S670 CGKRFtRsDELQRHK in zf-C2H2 (in vivo and in vitro); S641 GKVYGKtsHLRAHLR in zf-C2H2 (in vivo and in vitro); S702 FMRsDHLskHIKtHQ in zf-C2H2 (in vitro)
- VIM (vimentin): S34 srsyVttstrtysLG in Filament_head (in vivo); S39 ttstrtysLGsALrP in Filament_head (in vivo); S56 srsLyAssPGGVyAt in Filament_head (in vivo)
- PIAS4 (protein inhibitor of activated STAT 4): S18 MVMSFRVsDLQMLLG (in vivo)
- GEM (GTP binding protein overexpressed in skeletal muscle): S261 AyQKRKEsMPRKARR (in vivo)
- PAK4 (p21 (RAC1) activated kinase 4): S99 MsVTRsNsLRRDsPP (in vivo and in vitro)
- YAP1 (Yes1 associated transcriptional regulator): S109 ksHsRQAstDAGtAG (in vitro); T110 sHsRQAstDAGtAGA (in vitro)
- NCOA3 (nuclear receptor coactivator 3): S1042 DDLVGPPsNLEGQsD (in vivo); T1064 LHtLLsNtDAtGLEE in Nuc_rec_co-act (in vivo); S1062 DQLHtLLsNtDAtGL in Nuc_rec_co-act (in vivo); T1059 ALLDQLHtLLsNtDA in Nuc_rec_co-act (in vivo); S1033 NRPLLRNsLDDLVGP (in vivo); T1114 KAGLYGQtYPAQGPP (in vivo); T1067 LLsNtDAtGLEEIDR in Nuc_rec_co-act (in vivo); S1048 PsNLEGQsDERALLD in Nuc_rec_co-act (in vivo)
- RND3 (Rho family GTPase 3): S210 KNVKRNKsQRATKRI (in vitro)
- PARD6A (par-6 family cell polarity regulator alpha): S345 RGDGSGFsL______ (in vivo)
- PHGDH (phosphoglycerate dehydrogenase): T57 GLIVRsAtkVtADVI in 2-Hacid_dh (in vivo and in vitro); T78 QVVGrAGtGVDNVDL in 2-Hacid_dh (in vivo and in vitro); S55 CEGLIVRsAtkVtAD in 2-Hacid_dh (in vivo and in vitro)
- MAP1LC3B (microtubule associated protein 1 light chain 3 beta): T50 QLPVLDktkFLVPDH in ATG8 (in vivo and in vitro)
- IKBKB (inhibitor of nuclear factor kappa B kinase subunit beta): S177 AkELDQGsLCtsFVG in Pkinase (in vitro); S181 DQGsLCtsFVGTLQy in Pkinase (in vitro)
- TRAF2 (TNF receptor associated factor 2): S55 QCGHRYCsFCLASIL in zf-C3HC4 (in vivo and in vitro)
- ADD1 (adducin 1): S726 KKKFRtPsFLKKsKK (in vivo)
- ADARB1 (adenosine deaminase RNA specific B1): S211 GDLSLSAsPVPAsLA (in vivo and in vitro); S216 SAsPVPAsLAQPPLP (in vivo and in vitro)
- NR0B2 (nuclear receptor subfamily 0 group B member 2): T55 QLCAPHRtCrEALDV in Hormone_recep (in vivo and in vitro)
- SNAI1 (snail family transcriptional repressor 1): S249 ARTFsRMsLLHKHQE (in vivo and in vitro)
- NREP (neuronal regeneration related protein): S59 LGSSELRsPRISYLH in Alveol-reg_P311 (in vivo)
- CTNNB1 (catenin beta 1): S45 GATtTAPsLsGkGNP (in vitro)
- AGER (advanced glycosylation end-product specific receptor): S391 ERAELNQsEEPEAGE (in vivo and in vitro)
- NFE2L2 (NFE2 like bZIP transcription factor 2): S40 SREVFDFsQRRkEYE (in vivo)
- GSK3B (glycogen synthase kinase 3 beta): S147 YRVARHYsRAKQTLP in Pkinase (in vivo); S9 SGRPRttsFAEsCkP (in vivo)
- PTEN (phosphatase and tensin homolog): S380 EPDHyRYsDttDsDP (in vitro); T383 HyRYsDttDsDPENE (in vitro); T382 DHyRYsDttDsDPEN (in vitro)
- HABP4 (hyaluronan binding protein 4): T375 GRGARGGtRGGRGRI in IHABP4_N (in vitro); T354 RKPANDItSQLEINF in IHABP4_N (in vitro)
- CHAT (choline O-acetyltransferase): S440 VPTYESAsIRRFQEG in Carn_acyltransf (in vitro); S476 HKAAVPAsEKLLLLK in Carn_acyltransf (in vitro)
- PLA2G4A (phospholipase A2 group IVA): T376 GskFFMGtVVKKYEE in PLA2_B (in vivo)
- SMARCD3 (SWI/SNF related BAF chromatin remodeling complex subunit D3): S247 VKRPGDLsVRCTLLL (in vivo and in vitro)
- RPS6KB2 (ribosomal protein S6 kinase B2): S473 PPSGTKKsKRGRGRP (in vitro, mouse kinase); S473 PPSGTKKsKRGRGRP (in vivo)

Kinase: PRKCZ (protein kinase C zeta)
